Reaction: Diglyceride (MNXM162267) + phosphate (MNXM9) = Phosphatidate(2-) (MNXM162299) + H2O (WATER)
Not balanced or not checked.
Compounds:
- Diglyceride (MNXM162267; biggM:dag_cho)
- phosphate (MNXM9; chebi:43474), HO4P, charge -2, SMILES [H]OP(=O)([O-])[O-]
- Phosphatidate(2-) (MNXM162299; biggM:pa_cho)
- H2O (WATER; mnx:WATER), H2O, charge 0, SMILES [H]O[H]

The same reaction in each source database:
- BiGG: Phosphate + Diglyceride = H2O H2O + Phosphatidate(2-)

Names: Phosphatidic acid phosphatase

Source identifiers: BiGG PPAP_cho
MetaNetX MNXR103091
